The peptidoglycan biosynthetic pathway
A conserved editing mechanism for the fidelity of bacterial cell wall biosynthesis. Shambhavi Garde, et al. Proc Natl Acad Sci U S A. 2025 Jul 9;122(28). PMC12280929, F1

Schematic of the peptidoglycan biosynthetic pathway. PG precursor synthesis begins in the cytoplasm with the conversion of UDP-GlcNAc to UDP-MurNAc, followed by the sequential addition of amino acids onto MurNAc. The UDP-MurNAc-pentapeptide is added onto a lipid carrier in the cytoplasmic membrane, where it receives GlcNAc, and the lipidated disaccharide pentapeptide (lipid-II) is flipped into the periplasm to be polymerized by the action of glycosyltransferases (GTase) and transpeptidases (TPase). D-cycloserine depletes D-ala−D-ala by inhibiting alanine racemase and D-Ala ligase. TPase activity is the target of β-lactam antibiotics
